Reactions with no subsystem in Corynebacterium striatum (part 2 of 6)
Subsystem of iCstrKCNa01FB23 (BioModels MODEL2304270005), a genome-scale metabolic model of Corynebacterium striatum. It holds 890 reactions and 406 genes.

- ATP [cytosol] + H2O [cytosol] + Potassium [periplasm] -> ADP [cytosol] + H+ [cytosol] + Potassium [cytosol] + Phosphate [cytosol]. Potassium ABC transporter (periplasm) (EC 3.6.3.12), encoded by WP_053085010.
- H+ [periplasm] + Potassium [periplasm] -> H+ [cytosol] + Potassium [cytosol]. Potassium transport in via proton symport (periplasm), encoded by WP_086892298 or WP_086892461.
- Nickel [cytosol] + H+ [periplasm] + Potassium [periplasm] -> H+ [cytosol] + Potassium [cytosol] + Nickel [periplasm]. Nickel transport out via antiport (periplasm), encoded by WP_086892022.
- ATP [cytosol] + H2O [cytosol] + Nickel [periplasm] -> ADP [cytosol] + H+ [cytosol] + Nickel [cytosol] + Phosphate [cytosol]. Nickel transport via ABC system (uptake, periplasm) (EC 3.6.3.24), encoded by WP_086890914 or WP_086891200.
- ATP [cytosol] + H2O [cytosol] + Nickel [cytosol] -> ADP [cytosol] + H+ [cytosol] + Phosphate [cytosol] + Nickel [periplasm]. Nickle (Ni+2) ABC transporter (periplasm) (EC 3.6.3.24), encoded by WP_086890510.
- Nickel [cytosol] + H+ [periplasm] -> H+ [cytosol] + Nickel [periplasm]. Nickle (Ni+2) transport out via proton antiport (periplasm), encoded by WP_005328806 or WP_086891669.
- Zinc [cytosol] + H+ [periplasm] + Potassium [periplasm] -> H+ [cytosol] + Potassium [cytosol] + Zinc [periplasm]. Zinc transport out via antiport (periplasm), encoded by WP_086892022.
- Zinc [periplasm] -> Zinc [cytosol]. Zinc transport in via permease (no H+), encoded by WP_086891648.
- ATP [cytosol] + H2O [cytosol] + Zinc [cytosol] -> ADP [cytosol] + H+ [cytosol] + Phosphate [cytosol] + Zinc [periplasm]. Zinc (Zn+2) ABC transporter, efflux (periplasm) (EC 3.6.3.5), encoded by WP_086890510.
- ATP [cytosol] + H2O [cytosol] + Zinc [periplasm] -> ADP [cytosol] + H+ [cytosol] + Phosphate [cytosol] + Zinc [cytosol]. Zinc (Zn+2) transport via ABC system (periplasm) (EC 3.6.3.5), encoded by WP_086892112 or (WP_061922147 and WP_086892112) or (WP_086890403 and WP_086892494).
- Zinc [cytosol] + H+ [periplasm] -> H+ [cytosol] + Zinc [periplasm]. Zinc (Zn+2) transport out via proton antiport (periplasm), encoded by WP_005328806 or WP_086891669.
- 3 H+ + Malonyl-CoA + 2 NADPH + Octanoate (n-C8:0) -> CO2 + CoA + Decanoate (n-C10:0) + H2O + 2 NADP+ in the cytosol. Fatty acid synthase  n C100 (EC 2.3.1.85), encoded by WP_086890757 or WP_086890814.
- Decanoate (n-C10:0) + 3 H+ + Malonyl-CoA + 2 NADPH -> CO2 + CoA + Dodecanoate (n-C12:0) + H2O + 2 NADP+ in the cytosol. Fatty acid synthase  n C120 (EC 2.3.1.85), encoded by WP_086890757 or WP_086890814.
- Dodecanoate (n-C12:0) + 3 H+ + Malonyl-CoA + 2 NADPH -> CO2 + CoA + H2O + 2 NADP+ + Tetradecanoate (n-C14:0) in the cytosol. Fatty acid synthase  n C140 (EC 2.3.1.85), encoded by WP_086890757 or WP_086890814.
- 2-Acyl-sn-glycero-3-phosphoethanolamine (n-C14:0) + ATP + Tetradecanoate (n-C14:0) -> AMP + Phosphatidylethanolamine (ditetradecanoyl, n-C14:0) + Diphosphate in the cytosol. 2-acyl-glycerophospho-ethanolamine acyltransferase (n-C14:0), no gene assigned.
- ATP [cytosol] + H2O [cytosol] + Phosphatidylethanolamine (ditetradecanoyl, n-C14:0) [cytosol] -> ADP [cytosol] + H+ [cytosol] + Phosphate [cytosol] + Phosphatidylethanolamine (ditetradecanoyl, n-C14:0) [periplasm]. Phosphatidylethanolamine transport via ABC system (n-C14:0, periplasm), encoded by WP_086892333.
- H2O + Phosphatidylethanolamine (ditetradecanoyl, n-C14:0) -> 2-Acyl-sn-glycero-3-phosphoethanolamine (n-C14:0) + H+ + Tetradecanoate (n-C14:0) in the periplasm. Phospholipase A1 (phosphatidylethanolamine, n-C14:0) (periplasm), no gene assigned.
- 2-Acyl-sn-glycero-3-phosphoethanolamine (n-C14:0) [periplasm] -> 2-Acyl-sn-glycero-3-phosphoethanolamine (n-C14:0) [cytosol]. 2-Acyl-sn-glycero-3-phosphoethanolamine (n-C14:0) transporter via facilitated diffusion (periplasm), no gene assigned.
- ATP [cytosol] + CoA [cytosol] + H+ [periplasm] + Tetradecanoate (n-C14:0) [periplasm] -> AMP [cytosol] + H+ [cytosol] + Diphosphate [cytosol] + Tetradecanoyl-CoA (n-C14:0CoA) [cytosol]. Fatty-acid-CoA ligase (tetradecanoate transport via vectoral Co-A coupling), encoded by WP_086891565 or WP_086892149 or WP_086892152 or WP_086892198.
- H2O + Tetradecanoyl-CoA (n-C14:0CoA) -> CoA + H+ + Tetradecanoate (n-C14:0) in the cytosol. Fatty-acid-CoA thioesterase (tetradecanoate) (EC 3.1.2.2), encoded by WP_086890758.
- ATP + CoA + Tetradecanoate (n-C14:0) -> AMP + Diphosphate + Tetradecanoyl-CoA (n-C14:0CoA) in the cytosol. Fatty acid  CoA ligase  tetradecanoate, encoded by WP_086892149 or WP_086892198.
- ATP + 7 CoA + 6 FAD + 6 H2O + 6 NAD+ + Tetradecanoate (n-C14:0) -> 7 Acetyl-CoA + AMP + 6 FADH2 + 6 H+ + 6 NADH + Diphosphate in the cytosol. Fatty acid oxidation (tetradecanoate), encoded by WP_086892149.
- Acetyl-CoA + 23 H+ + 8 Malonyl-CoA + 16 NADPH -> 8 CO2 + 9 CoA + 7 H2O + 16 NADP+ + Octadecanoate (n-C18:0) in the cytosol. B-ketoacyl synthetase (octadecanoate) (EC 2.3.1.41), encoded by WP_086890866.
- 2-Acyl-sn-glycero-3-phosphoethanolamine (n-C18:0) + ATP + Octadecanoate (n-C18:0) -> AMP + Phosphatidylethanolamine (dioctadecanoyl, n-C18:0) + Diphosphate in the cytosol. 2-acyl-glycerophospho-ethanolamine acyltransferase (n-C18:0) (EC 2.3.1.40), no gene assigned.
- ATP [cytosol] + H2O [cytosol] + Phosphatidylethanolamine (dioctadecanoyl, n-C18:0) [cytosol] -> ADP [cytosol] + H+ [cytosol] + Phosphate [cytosol] + Phosphatidylethanolamine (dioctadecanoyl, n-C18:0) [periplasm]. Phosphatidylethanolamine transport via ABC system (n-C18:0, periplasm), encoded by WP_086890921 or WP_086892333.
- H2O + Phosphatidylethanolamine (dioctadecanoyl, n-C18:0) -> 2-Acyl-sn-glycero-3-phosphoethanolamine (n-C18:0) + H+ + Octadecanoate (n-C18:0) in the periplasm. Phospholipase A1 (phosphatidylethanolamine, n-C18:0) (periplasm) (EC 3.1.1.32), no gene assigned.
- 2-Acyl-sn-glycero-3-phosphoethanolamine (n-C18:0) [periplasm] -> 2-Acyl-sn-glycero-3-phosphoethanolamine (n-C18:0) [cytosol]. 2-Acyl-sn-glycero-3-phosphoethanolamine (n-C18:0) transporter via facilitated diffusion (periplasm), no gene assigned.
- ATP [cytosol] + CoA [cytosol] + H+ [periplasm] + Octadecanoate (n-C18:0) [periplasm] -> AMP [cytosol] + H+ [cytosol] + Diphosphate [cytosol] + Stearoyl-CoA (n-C18:0CoA) [cytosol]. Fatty-acid-CoA ligase (octadecanoate transport via vectoral Co-A coupling), encoded by WP_086891565 or WP_086892149 or WP_086892152 or WP_086892198.
- H+ [periplasm] + Octadecanoate (n-C18:0) [periplasm] -> H+ [cytosol] + Octadecanoate (n-C18:0) [cytosol]. Octadecanoate transport via proton symport, no gene assigned.
- ATP + 9 CoA + 8 FAD + 8 H2O + 8 NAD+ + Octadecanoate (n-C18:0) -> 9 Acetyl-CoA + AMP + 8 FADH2 + 8 H+ + 8 NADH + Diphosphate in the cytosol. Fatty acid oxidation (octadecanoate), encoded by WP_086892149.
- Acetyl-CoA + 22 H+ + 8 Malonyl-CoA + 15 NADPH -> 8 CO2 + 9 CoA + 7 H2O + 15 NADP+ + Octadecenoate (n-C18:1) in the cytosol. B-ketoacyl synthetase (n-C18:1), encoded by WP_086890866.
- ATP + CoA + Octadecenoate (n-C18:1) -> AMP + Octadecenoyl-CoA (n-C18:1CoA) + Diphosphate in the cytosol. Fatty acid  CoA ligase  octadecenoate, encoded by WP_086892149 or WP_086892198.
- Octadecenoyl-CoA (n-C18:1CoA) <-> Trans-Octadec-2-enoyl-CoA in the cytosol. 3-cis-2-trans-enoyl-CoA isomerase (EC 5.3.3.8), encoded by WP_049146705.
- Acetyl-CoA + 17 H+ + 6 Malonyl-CoA + 12 NADPH -> 6 CO2 + 7 CoA + 5 H2O + 12 NADP+ + Tetradecanoate (n-C14:0) in the cytosol. B-ketoacyl synthetase (n-C14:0) (EC 2.3.1.41), encoded by WP_086890866.
- 3 H+ + Malonyl-CoA + 2 NADPH + Tetradecanoate (n-C14:0) -> CO2 + CoA + H2O + Hexadecanoate (n-C16:0) + 2 NADP+ in the cytosol. Fatty acid synthase  n C160 (EC 2.3.1.85), encoded by WP_086890757 or WP_086890814.
- 2-Acyl-sn-glycero-3-phosphoethanolamine (n-C16:0) + ATP + Hexadecanoate (n-C16:0) -> AMP + Phosphatidylethanolamine (dihexadecanoyl, n-C16:0) + Diphosphate in the cytosol. 2-acyl-glycerophospho-ethanolamine acyltransferase (n-C16:0) (EC 2.3.1.40), no gene assigned.
- ATP [cytosol] + H2O [cytosol] + Phosphatidylethanolamine (dihexadecanoyl, n-C16:0) [cytosol] -> ADP [cytosol] + H+ [cytosol] + Phosphate [cytosol] + Phosphatidylethanolamine (dihexadecanoyl, n-C16:0) [periplasm]. Phosphatidylethanolamine transport via ABC system (n-C16:0, periplasm), encoded by WP_086890921 or WP_086892333.
- H2O + Phosphatidylethanolamine (dihexadecanoyl, n-C16:0) -> 2-Acyl-sn-glycero-3-phosphoethanolamine (n-C16:0) + H+ + Hexadecanoate (n-C16:0) in the periplasm. Phospholipase A1 (phosphatidylethanolamine, n-C16:0) (periplasm) (EC 3.1.1.32), no gene assigned.
- 2-Acyl-sn-glycero-3-phosphoethanolamine (n-C16:0) [periplasm] -> 2-Acyl-sn-glycero-3-phosphoethanolamine (n-C16:0) [cytosol]. 2-Acyl-sn-glycero-3-phosphoethanolamine (n-C16:0) transporter via facilitated diffusion (periplasm), no gene assigned.
- ATP [cytosol] + CoA [cytosol] + H+ [periplasm] + Hexadecanoate (n-C16:0) [periplasm] -> AMP [cytosol] + H+ [cytosol] + Palmitoyl-CoA (n-C16:0CoA) [cytosol] + Diphosphate [cytosol]. Fatty-acid-CoA ligase (hexadecanoate transport via vectoral Co-A coupling), encoded by WP_086891565 or WP_086892149 or WP_086892152 or WP_086892198.
- H+ [periplasm] + Hexadecanoate (n-C16:0) [periplasm] -> H+ [cytosol] + Hexadecanoate (n-C16:0) [cytosol]. Hexadecanoate transport via proton symport, encoded by WP_086890995.
- 2-Acyl-sn-glycero-3-phosphoglycerol (n-C16:0) + ATP + Hexadecanoate (n-C16:0) -> AMP + Phosphatidylglycerol (dihexadecanoyl, n-C16:0) + Diphosphate in the cytosol. 2-acyl-glycerophospho-glycerol acyltransferase (n-C16:0), no gene assigned.
- ATP [cytosol] + H2O [cytosol] + Phosphatidylglycerol (dihexadecanoyl, n-C16:0) [cytosol] -> ADP [cytosol] + H+ [cytosol] + Phosphate [cytosol] + Phosphatidylglycerol (dihexadecanoyl, n-C16:0) [periplasm]. Phosphatidylglycerol transport via ABC system (n-C16:0, periplasm), encoded by WP_086892333.
- 2 Phosphatidylglycerol (dihexadecanoyl, n-C16:0) <-> Cardiolipin (tetrahexadecanoyl, n-C16:0) + Glycerol in the periplasm. Cardiolipin synthase (periplasmic, n-C16:0), encoded by WP_086890670.
- Cardiolipin (tetrahexadecanoyl, n-C16:0) + H2O -> H+ + 1,2-dihexadecanoyl-sn-glycerol 3-phosphate + Phosphatidylglycerol (dihexadecanoyl, n-C16:0) in the periplasm. Cardiolipin hydrolase (periplasm, n-C16:0), no gene assigned.
- H2O + 1,2-dihexadecanoyl-sn-glycerol 3-phosphate -> 1,2-Diacyl-sn-glycerol (dihexadecanoyl, n-C16:0) + Phosphate in the periplasm. Phosphatidate phosphatase (periplasmic, n-C16:0) (EC 3.1.3.4), no gene assigned.
- 1,2-Diacyl-sn-glycerol (dihexadecanoyl, n-C16:0) [periplasm] -> 1,2-Diacyl-sn-glycerol (dihexadecanoyl, n-C16:0) [cytosol]. 1,2 diacylglycerol transport via flipping (periplasm to cytoplasm, n-C16:0), no gene assigned.
- 1,2-Diacyl-sn-glycerol (dihexadecanoyl, n-C16:0) + ATP -> ADP + H+ + 1,2-dihexadecanoyl-sn-glycerol 3-phosphate in the cytosol. Diacylglycerol kinase (n-C16:0) (EC 2.7.1.107), no gene assigned.
- CTP + H+ + 1,2-dihexadecanoyl-sn-glycerol 3-phosphate -> CDP-1,2-dihexadecanoylglycerol + Diphosphate in the cytosol. CDP-diacylglycerol synthetase (n-C16:0) (EC 2.7.7.41), encoded by WP_086891179 or WP_086892383.
- CDP-1,2-dihexadecanoylglycerol + Glycerol 3-phosphate -> CMP + Phosphatidylglycerophosphate (dihexadecanoyl, n-C16:0) in the cytosol. Phosphatidylglycerol synthase (n-C16:0) (EC 2.7.8.5), encoded by WP_086891195.
- ATP [cytosol] + H2O [cytosol] + Phosphatidylglycerophosphate (dihexadecanoyl, n-C16:0) [cytosol] -> ADP [cytosol] + H+ [cytosol] + Phosphate [cytosol] + Phosphatidylglycerophosphate (dihexadecanoyl, n-C16:0) [periplasm]. Phosphatidylglycerophosphate transport via ABC system (n-C16:0, periplasm), encoded by WP_086890921 or WP_086892333.
- H2O + Phosphatidylglycerophosphate (dihexadecanoyl, n-C16:0) -> Phosphatidylglycerol (dihexadecanoyl, n-C16:0) + Phosphate + H+ in the periplasm. Phosphatidylglycerol phosphate phosphatase (periplasm, n-C16:0) (EC 3.1.3.27), no gene assigned.
- H2O + Phosphatidylglycerol (dihexadecanoyl, n-C16:0) -> 2-Acyl-sn-glycero-3-phosphoglycerol (n-C16:0) + H+ + Hexadecanoate (n-C16:0) in the periplasm. Phospholipase A1 (phosphatidylglycerol, n-C16:0) (periplasm), no gene assigned.
- 2-Acyl-sn-glycero-3-phosphoglycerol (n-C16:0) [periplasm] -> 2-Acyl-sn-glycero-3-phosphoglycerol (n-C16:0) [cytosol]. 2-Acyl-sn-glycero-3-phosphoglycerol (n-C16:0) transporter via facilitated diffusion (periplasm), no gene assigned.
- ATP [cytosol] + H2O [cytosol] + 1,2-dihexadecanoyl-sn-glycerol 3-phosphate [cytosol] -> ADP [cytosol] + H+ [cytosol] + Phosphate [cytosol] + 1,2-dihexadecanoyl-sn-glycerol 3-phosphate [periplasm]. Phosphatidate transport via ABC system (n-C16:0, periplasm), encoded by WP_086892333.
- H2O + 1,2-dihexadecanoyl-sn-glycerol 3-phosphate -> 1-hexadecanoyl-sn-glycerol 3-phosphate + H+ + Hexadecanoate (n-C16:0) in the periplasm. Phospholipase A2 (phosphatidate, n-C16:0) (periplasm) (EC 3.1.1.4), no gene assigned.
- 1-hexadecanoyl-sn-glycerol 3-phosphate + H2O -> Glycerol 3-phosphate + H+ + Hexadecanoate (n-C16:0) in the periplasm. Lysophospholipase L1 (2-acylglycerophosphotidate, n-C16:0) (periplasm) (EC 3.1.1.5), no gene assigned.
- Glycerol 3-phosphate [extracellular space] <-> Glycerol 3-phosphate [periplasm]. Glycerol-3-phosphate transport via diffusion (extracellular to periplasm), no gene assigned.
- 2 Phosphatidylglycerol (didodecanoyl, n-C12:0) <-> Cardiolipin (tetradodecanoyl, n-C12:0) + Glycerol in the periplasm. Cardiolipin synthase (periplasmic, n-C12:0), encoded by WP_086890670.
- Cardiolipin (tetradodecanoyl, n-C12:0) + H2O -> 1,2-didodecanoyl-sn-glycerol 3-phosphate + Phosphatidylglycerol (didodecanoyl, n-C12:0) in the periplasm. Cardiolipin hydrolase (periplasm, n-C12:0), no gene assigned.
- H2O + 1,2-didodecanoyl-sn-glycerol 3-phosphate -> 1-dodecanoyl-sn-glycerol 3-phosphate + Dodecanoate (n-C12:0) + 2 H+ in the periplasm. Phospholipase A2 (phosphatidate, n-C12:0) (periplasm) (EC 3.1.1.4), no gene assigned.
- 1-dodecanoyl-sn-glycerol 3-phosphate + H2O -> Dodecanoate (n-C12:0) + Glycerol 3-phosphate + H+ in the periplasm. Lysophospholipase L1 (2-acylglycerophosphotidate, n-C12:0) (periplasm) (EC 3.1.1.5), no gene assigned.
- Dodecanoate (n-C12:0) [periplasm] + H+ [periplasm] -> Dodecanoate (n-C12:0) [cytosol] + H+ [cytosol]. Dodecanoate transport via proton symport, no gene assigned.
- ATP [cytosol] + CoA [cytosol] + Dodecanoate (n-C12:0) [periplasm] + H+ [periplasm] -> AMP [cytosol] + Dodecanoyl-CoA (n-C12:0CoA) [cytosol] + H+ [cytosol] + Diphosphate [cytosol]. Fatty-acid-CoA ligase (dodecanoate transport via vectoral Co-A coupling), encoded by WP_086891565 or WP_086892149 or WP_086892152 or WP_086892198.
- Dodecanoyl-CoA (n-C12:0CoA) + H2O -> CoA + Dodecanoate (n-C12:0) + H+ in the cytosol. Fatty-acid-CoA thioesterase (dodecanoate) (EC 3.1.2.2), no gene assigned.
- 2 Phosphatidylglycerol (ditetradecanoyl, n-C14:0) <-> Cardiolipin (tetratetradecanoyl, n-C14:0) + Glycerol in the periplasm. Cardiolipin synthase (periplasmic, n-C14:0), encoded by WP_086890670.
- Cardiolipin (tetratetradecanoyl, n-C14:0) + H2O -> H+ + 1,2-ditetradecanoyl-sn-glycerol 3-phosphate + Phosphatidylglycerol (ditetradecanoyl, n-C14:0) in the periplasm. Cardiolipin hydrolase (periplasm, n-C14:0), no gene assigned.
- H2O + 1,2-ditetradecanoyl-sn-glycerol 3-phosphate -> 1,2-Diacyl-sn-glycerol (ditetradecanoyl, n-C14:0) + Phosphate in the periplasm. Phosphatidate phosphatase (periplasmic, n-C14:0), no gene assigned.
- 1,2-Diacyl-sn-glycerol (ditetradecanoyl, n-C14:0) [periplasm] -> 1,2-Diacyl-sn-glycerol (ditetradecanoyl, n-C14:0) [cytosol]. 1,2 diacylglycerol transport via flipping (periplasm to cytoplasm, n-C14:0), no gene assigned.
- 1,2-Diacyl-sn-glycerol (ditetradecanoyl, n-C14:0) + ATP -> ADP + H+ + 1,2-ditetradecanoyl-sn-glycerol 3-phosphate in the cytosol. Diacylglycerol kinase (n-C14:0), no gene assigned.
- CTP + H+ + 1,2-ditetradecanoyl-sn-glycerol 3-phosphate -> CDP-1,2-ditetradecanoylglycerol + Diphosphate in the cytosol. CDP-diacylglycerol synthetase (n-C14:0) (EC 2.7.7.41), encoded by WP_086891179.
- CDP-1,2-ditetradecanoylglycerol + Glycerol 3-phosphate -> CMP + H+ + Phosphatidylglycerophosphate (ditetradecanoyl, n-C14:0) in the cytosol. Phosphatidylglycerol synthase (n-C14:0), no gene assigned.
- H2O + Phosphatidylglycerophosphate (ditetradecanoyl, n-C14:0) -> Phosphatidylglycerol (ditetradecanoyl, n-C14:0) + Phosphate in the cytosol. Phosphatidylglycerol phosphate phosphatase (n-C14:0), no gene assigned.
- ATP [cytosol] + H2O [cytosol] + Phosphatidylglycerol (ditetradecanoyl, n-C14:0) [cytosol] -> ADP [cytosol] + H+ [cytosol] + Phosphate [cytosol] + Phosphatidylglycerol (ditetradecanoyl, n-C14:0) [periplasm]. Phosphatidylglycerol transport via ABC system (n-C14:0, periplasm), encoded by WP_086892333.
- 2 Phosphatidylglycerol (ditetradec-7-enoyl, n-C14:1) <-> Cardiolipin (tetratetradec-7-enoyl, n-C14:1) + Glycerol in the periplasm. Cardiolipin synthase (periplasmic, n-C14:1), encoded by WP_086890670.
- Cardiolipin (tetratetradec-7-enoyl, n-C14:1) + H2O -> 1,2-ditetradec-7-enoyl-sn-glycerol 3-phosphate + Phosphatidylglycerol (ditetradec-7-enoyl, n-C14:1) in the periplasm. Cardiolipin hydrolase (periplasm, n-C14:1), no gene assigned.
- H2O + 1,2-ditetradec-7-enoyl-sn-glycerol 3-phosphate -> 1-tetradec-7-enoyl-sn-glycerol 3-phosphate + H+ + Tetradecenoate (n-C14:1) in the periplasm. Phospholipase A2 (phosphatidate, n-C14:1) (periplasm) (EC 3.1.1.4), no gene assigned.
- 1-tetradec-7-enoyl-sn-glycerol 3-phosphate + H2O -> Glycerol 3-phosphate + 2 H+ + Tetradecenoate (n-C14:1) in the periplasm. Lysophospholipase L1 (2-acylglycerophosphotidate, n-C14:1) (periplasm) (EC 3.1.1.5), no gene assigned.
- ATP [cytosol] + CoA [cytosol] + H+ [periplasm] + Tetradecenoate (n-C14:1) [periplasm] -> AMP [cytosol] + Diphosphate [cytosol] + Tetradecenoyl-CoA (n-C14:1CoA) [cytosol]. Fatty-acid-CoA ligase (tetradecenoate transport via vectoral Co-A coupling), encoded by WP_086891565 or WP_086892149 or WP_086892152 or WP_086892198.
- Tetradecenoyl-CoA (n-C14:1CoA) <-> Trans-Tetradec-2-enoyl-CoA + H+ in the cytosol. 3-cis-2-trans-enoyl-CoA isomerase (EC 5.3.3.8), encoded by WP_049146705.
- H2O + Tetradecenoyl-CoA (n-C14:1CoA) -> CoA + 2 H+ + Tetradecenoate (n-C14:1) in the cytosol. Fatty-acid-CoA thioesterase (tetradecenoate), no gene assigned.
- 2-Acyl-sn-glycero-3-phosphoethanolamine (n-C14:1) + ATP + Tetradecenoate (n-C14:1) -> AMP + Phosphatidylethanolamine (ditetradec-7-enoyl, n-C14:1) + Diphosphate in the cytosol. 2-acyl-glycerophospho-ethanolamine acyltransferase (n-C14:1), no gene assigned.
- ATP [cytosol] + H2O [cytosol] + Phosphatidylethanolamine (ditetradec-7-enoyl, n-C14:1) [cytosol] -> ADP [cytosol] + H+ [cytosol] + Phosphate [cytosol] + Phosphatidylethanolamine (ditetradec-7-enoyl, n-C14:1) [periplasm]. Phosphatidylethanolamine transport via ABC system (n-C14:1, periplasm), encoded by WP_086892333.
- H2O + Phosphatidylethanolamine (ditetradec-7-enoyl, n-C14:1) -> 2-Acyl-sn-glycero-3-phosphoethanolamine (n-C14:1) + H+ + Tetradecenoate (n-C14:1) in the periplasm. Phospholipase A1 (phosphatidylethanolamine, n-C14:1) (periplasm), no gene assigned.
- 2-Acyl-sn-glycero-3-phosphoethanolamine (n-C14:1) [periplasm] -> 2-Acyl-sn-glycero-3-phosphoethanolamine (n-C14:1) [cytosol]. 2-Acyl-sn-glycero-3-phosphoethanolamine (n-C14:1) transporter via facilitated diffusion (periplasm), no gene assigned.
- 2-Acyl-sn-glycero-3-phosphoglycerol (n-C14:1) + ATP + Tetradecenoate (n-C14:1) -> AMP + Phosphatidylglycerol (ditetradec-7-enoyl, n-C14:1) + Diphosphate in the cytosol. 2-acyl-glycerophospho-glycerol acyltransferase (n-C14:1), no gene assigned.
- ATP [cytosol] + H2O [cytosol] + Phosphatidylglycerol (ditetradec-7-enoyl, n-C14:1) [cytosol] -> ADP [cytosol] + H+ [cytosol] + Phosphate [cytosol] + Phosphatidylglycerol (ditetradec-7-enoyl, n-C14:1) [periplasm]. Phosphatidylglycerol transport via ABC system (n-C14:1, periplasm), encoded by WP_086892333.
- H2O + Phosphatidylglycerol (ditetradec-7-enoyl, n-C14:1) -> 2-Acyl-sn-glycero-3-phosphoglycerol (n-C14:1) + H+ + Tetradecenoate (n-C14:1) in the periplasm. Phospholipase A1 (phosphatidylglycerol, n-C14:1) (periplasm), no gene assigned.
- 2-Acyl-sn-glycero-3-phosphoglycerol (n-C14:1) [periplasm] -> 2-Acyl-sn-glycero-3-phosphoglycerol (n-C14:1) [cytosol]. 2-Acyl-sn-glycero-3-phosphoglycerol (n-C14:1) transporter via facilitated diffusion (periplasm), no gene assigned.
- 2 Phosphatidylglycerol (dihexadec-9-enoyl, n-C16:1) <-> Cardiolipin (tetrahexadec-9-enoyl, n-C16:1) + Glycerol in the periplasm. Cardiolipin synthase (periplasmic, n-C16:1), encoded by WP_086890670.
- Cardiolipin (tetrahexadec-9-enoyl, n-C16:1) + H2O -> 1,2-dihexadec-9-enoyl-sn-glycerol 3-phosphate + Phosphatidylglycerol (dihexadec-9-enoyl, n-C16:1) in the periplasm. Cardiolipin hydrolase (periplasm, n-C16:1), no gene assigned.
- H2O + 1,2-dihexadec-9-enoyl-sn-glycerol 3-phosphate -> 1,2-Diacyl-sn-glycerol (dihexadec-9-enoyl, n-C16:1) + Phosphate + H+ in the periplasm. Phosphatidate phosphatase (periplasmic, n-C16:1), no gene assigned.
- 1,2-Diacyl-sn-glycerol (dihexadec-9-enoyl, n-C16:1) [periplasm] -> 1,2-Diacyl-sn-glycerol (dihexadec-9-enoyl, n-C16:1) [cytosol]. 1,2 diacylglycerol transport via flipping (periplasm to cytoplasm, n-C16:1), no gene assigned.
- 1,2-Diacyl-sn-glycerol (dihexadec-9-enoyl, n-C16:1) + ATP -> ADP + 1,2-dihexadec-9-enoyl-sn-glycerol 3-phosphate in the cytosol. Diacylglycerol kinase (n-C16:1), no gene assigned.
- CTP + 1,2-dihexadec-9-enoyl-sn-glycerol 3-phosphate -> CDP-1,2-dihexadec-9-enoylglycerol + Diphosphate in the cytosol. CDP-diacylglycerol synthetase (n-C16:1) (EC 2.7.7.41), encoded by WP_086891179.
- CDP-1,2-dihexadec-9-enoylglycerol + Glycerol 3-phosphate -> CMP + H+ + Phosphatidylglycerophosphate (dihexadec-9-enoyl, n-C16:1) in the cytosol. Phosphatidylglycerol synthase (n-C16:1) (EC 2.7.8.5), no gene assigned.
- H2O + Phosphatidylglycerophosphate (dihexadec-9-enoyl, n-C16:1) -> Phosphatidylglycerol (dihexadec-9-enoyl, n-C16:1) + Phosphate in the cytosol. Phosphatidylglycerol phosphate phosphatase (n-C16:1) (EC 3.1.3.27), no gene assigned.
- ATP [cytosol] + H2O [cytosol] + Phosphatidylglycerol (dihexadec-9-enoyl, n-C16:1) [cytosol] -> ADP [cytosol] + H+ [cytosol] + Phosphate [cytosol] + Phosphatidylglycerol (dihexadec-9-enoyl, n-C16:1) [periplasm]. Phosphatidylglycerol transport via ABC system (n-C16:1, periplasm), encoded by WP_086892333.
- 2 Phosphatidylglycerol (dioctadecanoyl, n-C18:0) <-> Cardiolipin (tetraoctadecanoyl, n-C18:0) + Glycerol in the periplasm. Cardiolipin synthase (periplasmic, n-C18:0), encoded by WP_086890670.
- Cardiolipin (tetraoctadecanoyl, n-C18:0) + H2O -> H+ + 1,2-dioctadecanoyl-sn-glycerol 3-phosphate + Phosphatidylglycerol (dioctadecanoyl, n-C18:0) in the periplasm. Cardiolipin hydrolase (periplasm, n-C18:0), no gene assigned.
- H2O + 1,2-dioctadecanoyl-sn-glycerol 3-phosphate -> 1,2-Diacyl-sn-glycerol (dioctadecanoyl, n-C18:0) + Phosphate in the periplasm. Phosphatidate phosphatase (periplasmic, n-C18:0), no gene assigned.
- 1,2-Diacyl-sn-glycerol (dioctadecanoyl, n-C18:0) [periplasm] -> 1,2-Diacyl-sn-glycerol (dioctadecanoyl, n-C18:0) [cytosol]. 1,2 diacylglycerol transport via flipping (periplasm to cytoplasm, n-C18:0), no gene assigned.
- 1,2-Diacyl-sn-glycerol (dioctadecanoyl, n-C18:0) + ATP -> ADP + H+ + 1,2-dioctadecanoyl-sn-glycerol 3-phosphate in the cytosol. Diacylglycerol kinase (n-C18:0), no gene assigned.
- CTP + H+ + 1,2-dioctadecanoyl-sn-glycerol 3-phosphate -> CDP-1,2-dioctadecanoylglycerol + Diphosphate in the cytosol. CDP-diacylglycerol synthetase (n-C18:0) (EC 2.7.7.41), encoded by WP_086891179.
- CDP-1,2-dioctadecanoylglycerol + Glycerol 3-phosphate -> CMP + Phosphatidylglycerophosphate (dioctadecanoyl, n-C18:0) in the cytosol. Phosphatidylglycerol synthase (n-C18:0) (EC 2.7.8.5), no gene assigned.
- ATP [cytosol] + H2O [cytosol] + Phosphatidylglycerophosphate (dioctadecanoyl, n-C18:0) [cytosol] -> ADP [cytosol] + H+ [cytosol] + Phosphate [cytosol] + Phosphatidylglycerophosphate (dioctadecanoyl, n-C18:0) [periplasm]. Phosphatidylglycerophosphate transport via ABC system (n-C18:0, periplasm), encoded by WP_086890921 or WP_086892333.
- H2O + Phosphatidylglycerophosphate (dioctadecanoyl, n-C18:0) -> Phosphatidylglycerol (dioctadecanoyl, n-C18:0) + Phosphate + H+ in the periplasm. Phosphatidylglycerol phosphate phosphatase (periplasm, n-C18:0) (EC 3.1.3.27), no gene assigned.
- H2O + Phosphatidylglycerophosphate (dioctadecanoyl, n-C18:0) -> Phosphatidylglycerol (dioctadecanoyl, n-C18:0) + Phosphate + H+ in the cytosol. Phosphatidylglycerol phosphate phosphatase (n-C18:0) (EC 3.1.3.27), no gene assigned.
- ATP [cytosol] + H2O [cytosol] + Phosphatidylglycerol (dioctadecanoyl, n-C18:0) [cytosol] -> ADP [cytosol] + H+ [cytosol] + Phosphate [cytosol] + Phosphatidylglycerol (dioctadecanoyl, n-C18:0) [periplasm]. Phosphatidylglycerol transport via ABC system (n-C18:0, periplasm), encoded by WP_086892333.
- ATP [cytosol] + H2O [cytosol] + 1,2-dioctadecanoyl-sn-glycerol 3-phosphate [cytosol] -> ADP [cytosol] + H+ [cytosol] + Phosphate [cytosol] + 1,2-dioctadecanoyl-sn-glycerol 3-phosphate [periplasm]. Phosphatidate transport via ABC system (n-C18:0, periplasm), encoded by WP_086892333.
- H2O + 1,2-dioctadecanoyl-sn-glycerol 3-phosphate -> 1-octadecanoyl-sn-glycerol 3-phosphate + H+ + Octadecanoate (n-C18:0) in the periplasm. Phospholipase A2 (phosphatidate, n-C18:0) (periplasm) (EC 3.1.1.4), no gene assigned.
- 1-octadecanoyl-sn-glycerol 3-phosphate + H2O -> Glycerol 3-phosphate + H+ + Octadecanoate (n-C18:0) in the periplasm. Lysophospholipase L1 (2-acylglycerophosphotidate, n-C18:0) (periplasm) (EC 3.1.1.5), no gene assigned.
- 2 Phosphatidylglycerol (dioctadec-11-enoyl, n-C18:1) <-> Cardiolipin (tetraoctadec-11-enoyl, n-C18:1) + Glycerol in the periplasm. Cardiolipin synthase (periplasmic, n-C18:1), encoded by WP_086890670.
- Cardiolipin (tetraoctadec-11-enoyl, n-C18:1) + H2O -> 1,2-dioctadec-11-enoyl-sn-glycerol 3-phosphate + Phosphatidylglycerol (dioctadec-11-enoyl, n-C18:1) in the periplasm. Cardiolipin hydrolase (periplasm, n-C18:1), no gene assigned.
- H2O + 1,2-dioctadec-11-enoyl-sn-glycerol 3-phosphate -> 1,2-Diacyl-sn-glycerol (dioctadec-11-enoyl, n-C18:1) + Phosphate + H+ in the periplasm. Phosphatidate phosphatase (periplasmic, n-C18:1), no gene assigned.
- 1,2-Diacyl-sn-glycerol (dioctadec-11-enoyl, n-C18:1) [periplasm] -> 1,2-Diacyl-sn-glycerol (dioctadec-11-enoyl, n-C18:1) [cytosol]. 1,2 diacylglycerol transport via flipping (periplasm to cytoplasm, n-C18:1), no gene assigned.
- 1,2-Diacyl-sn-glycerol (dioctadec-11-enoyl, n-C18:1) + ATP -> ADP + 1,2-dioctadec-11-enoyl-sn-glycerol 3-phosphate in the cytosol. Diacylglycerol kinase (n-C18:1), no gene assigned.
- CTP + 1,2-dioctadec-11-enoyl-sn-glycerol 3-phosphate -> CDP-1,2-dioctadec-11-enoylglycerol + Diphosphate in the cytosol. CDP-diacylglycerol synthetase (n-C18:1) (EC 2.7.7.41), encoded by WP_086891179.
- CDP-1,2-dioctadec-11-enoylglycerol + Glycerol 3-phosphate -> CMP + Phosphatidylglycerophosphate (dioctadec-11-enoyl, n-C18:1) in the cytosol. Phosphatidylglycerol synthase (n-C18:1) (EC 2.7.8.5), no gene assigned.
- ATP [cytosol] + H2O [cytosol] + Phosphatidylglycerophosphate (dioctadec-11-enoyl, n-C18:1) [cytosol] -> ADP [cytosol] + H+ [cytosol] + Phosphate [cytosol] + Phosphatidylglycerophosphate (dioctadec-11-enoyl, n-C18:1) [periplasm]. Phosphatidylglycerophosphate transport via ABC system (n-C18:1, periplasm), encoded by WP_086890921 or WP_086892333.
- H2O + Phosphatidylglycerophosphate (dioctadec-11-enoyl, n-C18:1) -> Phosphatidylglycerol (dioctadec-11-enoyl, n-C18:1) + Phosphate + H+ in the periplasm. Phosphatidylglycerol phosphate phosphatase (periplasm, n-C18:1) (EC 3.1.3.27), no gene assigned.
- H2O + Phosphatidylglycerophosphate (dioctadec-11-enoyl, n-C18:1) -> Phosphatidylglycerol (dioctadec-11-enoyl, n-C18:1) + Phosphate + H+ in the cytosol. Phosphatidylglycerol phosphate phosphatase (n-C18:1) (EC 3.1.3.27), no gene assigned.
- ATP [cytosol] + H2O [cytosol] + Phosphatidylglycerol (dioctadec-11-enoyl, n-C18:1) [cytosol] -> ADP [cytosol] + H+ [cytosol] + Phosphate [cytosol] + Phosphatidylglycerol (dioctadec-11-enoyl, n-C18:1) [periplasm]. Phosphatidylglycerol transport via ABC system (n-C18:1, periplasm), encoded by WP_086892333.
- ATP [cytosol] + H2O [cytosol] + 1,2-dioctadec-11-enoyl-sn-glycerol 3-phosphate [cytosol] -> ADP [cytosol] + H+ [cytosol] + Phosphate [cytosol] + 1,2-dioctadec-11-enoyl-sn-glycerol 3-phosphate [periplasm]. Phosphatidate transport via ABC system (n-C18:1, periplasm), encoded by WP_086892333.
- Glycerol [cytosol] <-> Glycerol [periplasm]. Glycerol transport via channel (periplasm), spontaneous (no gene).
- ATP + 8 CoA + 7 FAD + 7 H2O + Hexadecanoate (n-C16:0) + 7 NAD+ -> 8 Acetyl-CoA + AMP + 7 FADH2 + 7 H+ + 7 NADH + Diphosphate in the cytosol. Fatty acid oxidation (n-C16:0), encoded by WP_086892149.